Pathway: S-adenosyl-L-methionine biosynthesis
Organism: Haloquadratum walsbyi (strain DSM 16790 / HBSQ001)

Class: Amino-acid biosynthesis

Sub-pathway: S-adenosyl-L-methionine from L-methionine
Step 1 of 1: S-adenosylmethionine synthase, gene mat (HQ_2584A), UniProt Q18H49, EC 2.5.1.6
  L-methionine + ATP + H2O = S-adenosyl-L-methionine + phosphate + diphosphate [RHEA:21080]
  Cofactors: Mg(2+)
  Evidence for the pathway: by sequence model
